A drug

Properties:
Formula: C22H21N2O6S2. Na
Exact mass: 496.0739
Mol weight: 496.54

Efficacy:
Antibacterial, Cell wall biosynthesis inhibitor

Targets:
penicillin binding protein

Pathways of the targets:
Peptidoglycan biosynthesis (ko00550)

Interactions:
Drug interaction

Class:
Antibacterial
DG01710  beta-Lactam antibiotic
DG01713  Penicillin skeleton group
DG01480  Penicillin
DG01780  Extended spectrum penicillin

The drug described above: Ticarcillin cresyl sodium (USAN)
KEGG drug D06137

Classification:
Anatomical Therapeutic Chemical (ATC) classification > J ANTIINFECTIVES FOR SYSTEMIC USE > J01 ANTIBACTERIALS FOR SYSTEMIC USE > J01C BETA-LACTAM ANTIBACTERIALS, PENICILLINS > J01CA Penicillins with extended spectrum > J01CA13 Ticarcillin
Drug groups > Antibacterial > DG01710  beta-Lactam antibiotic > DG01713  Penicillin skeleton group > DG01480  Penicillin > DG00527  Ticarcillin
Drug groups > Antibacterial > DG01780  Extended spectrum penicillin > DG00527  Ticarcillin
Antimicrobials > Antibacterials > Cell wall biosynthesis inhibitor, beta-lactam > Extended spectrum penicillin

Comment:
ATC code: J01CA13
Chemical structure group: DG00527

Cross-references:
CAS: 59070-06-3
PubChem: 47207795
LigandBox: D06137
NIKKAJI: J14.686B
